MNXR120786: phenolphthiocerol/phthiocerol/phthiodiolone dimycocerosyl transferase

Reaction: a dimycocerosyl phenolphthiocerol (MNXM164455) + 2 a holo-[mycocerosic acid synthase] (MNXM62610) = 2 a mycocerosyl-[mycocerosic acid synthase] (MNXM164467) + a phenolphthiocerol (MNXM164484)
Mass and charge balanced.
EC numbers: 2.3.1.282 (phenolphthiocerol/phthiocerol/phthiodiolone dimycocerosyl transferase)

The same reaction in each source database:
- MetaCyc RXN-17258: a phenolphthiocerol + 2 a mycocerosyl-[mycocerosic acid synthase] => a dimycocerosyl phenolphthiocerol + 2 a holo-[mycocerosic acid synthase]
